5'-O-beta-D-Glucosylpyridoxine (cpd02479) in ModelSEED biochemistry

formula C14H21NO8, charge 0, mass 331.0; SMILES Cc1ncc(CO[C@@H]2O[C@H](CO)[C@@H](O)[C@H](O)[C@H]2O)c(CO)c1O; InChIKey MDLTWTOQCHCLSZ-RGCYKPLRSA-N

Synonyms: 5'-O-(beta-D-glucopyranosyl)pyridoxine; 5'-O-(glucopyranosyl)pyridoxine; 5'-pyridoxine glucoside; [5-hydroxy-4-(hydroxymethyl)-6-methylpyridin-3-yl]methyl beta-D-glucopyranoside; beta-D-glucopyranoside pyridoxol; pyridoxine beta-glucoside; pyridoxine-5'-beta-D-glucoside

KEGG C03996; MetaCyc CPD-455; ChEBI 17382

Formed in:
- UDP-glucose + Pyridoxol <=> UDP + H+ + 5'-O-beta-D-Glucosylpyridoxine (rxn01399, EC 2.4.1.160)
- Pyridoxol + UDP-GLUCOSE <=> UDP + H+ + 5'-O-beta-D-Glucosylpyridoxine (rxn17536, EC 2.4.1.160)